1-methylanthracene (part 3 of 4)
Mus musculus, Comparative Toxicogenomics Database, MeSH C051246

- [1-methylanthracene co-treated with fluoranthene] results in decreased expression of MMAB mRNA (PMID 28329830)
- [1-methylanthracene co-treated with fluoranthene] results in increased expression of MMD mRNA (PMID 28329830)
- [1-methylanthracene co-treated with fluoranthene] results in decreased expression of MMGT2 mRNA (PMID 28329830)
- [1-methylanthracene co-treated with fluoranthene] results in increased expression of MMP10 mRNA (PMID 28329830)
- [1-methylanthracene co-treated with fluoranthene] results in increased expression of MMP13 mRNA (PMID 28329830)
- SB 203580 inhibits the reaction [[1-methylanthracene co-treated with fluoranthene] results in increased expression of MMP13 mRNA] (PMID 28329830)
- [1-methylanthracene co-treated with fluoranthene] results in decreased expression of MMP28 mRNA (PMID 28329830)
- [1-methylanthracene co-treated with fluoranthene] results in increased expression of MMP3 mRNA (PMID 28329830)
- [1-methylanthracene co-treated with fluoranthene] results in increased expression of MNDA mRNA (PMID 28329830)
- [1-methylanthracene co-treated with fluoranthene] results in increased expression of MNT mRNA (PMID 28329830)
- [1-methylanthracene co-treated with fluoranthene] results in decreased expression of MOSPD3 mRNA (PMID 28329830)
- [1-methylanthracene co-treated with fluoranthene] results in decreased expression of MOV10 mRNA (PMID 28329830)
- [1-methylanthracene co-treated with fluoranthene] results in increased expression of MPP2 mRNA (PMID 28329830)
- [1-methylanthracene co-treated with fluoranthene] results in decreased expression of MPV17L2 mRNA (PMID 28329830)
- [1-methylanthracene co-treated with fluoranthene] results in decreased expression of MRPL28 mRNA (PMID 28329830)
- [1-methylanthracene co-treated with fluoranthene] results in decreased expression of MRPL36 mRNA (PMID 28329830)
- [1-methylanthracene co-treated with fluoranthene] results in decreased expression of MRPL51 mRNA (PMID 28329830)
- [1-methylanthracene co-treated with fluoranthene] results in decreased expression of MSMO1 mRNA (PMID 28329830)
- [1-methylanthracene co-treated with fluoranthene] results in increased expression of MTCL3 mRNA (PMID 28329830)
- [1-methylanthracene co-treated with fluoranthene] results in increased expression of MTHFD2 mRNA (PMID 28329830)
- [1-methylanthracene co-treated with fluoranthene] results in increased expression of MTMR10 mRNA (PMID 28329830)
- SB 203580 inhibits the reaction [[1-methylanthracene co-treated with fluoranthene] results in increased expression of MTMR10 mRNA] (PMID 28329830)
- [1-methylanthracene co-treated with fluoranthene] results in increased expression of MUC2 mRNA (PMID 28329830)
- [1-methylanthracene co-treated with fluoranthene] results in decreased expression of MVD mRNA (PMID 28329830)
- [1-methylanthracene co-treated with fluoranthene] results in decreased expression of MVK mRNA (PMID 28329830)
- [1-methylanthracene co-treated with fluoranthene] results in decreased expression of MXRA7 mRNA (PMID 28329830)
- [1-methylanthracene co-treated with fluoranthene] results in increased expression of MYC mRNA (PMID 28329830)
- [1-methylanthracene co-treated with fluoranthene] results in increased expression of MYH6 mRNA (PMID 28329830)
- [1-methylanthracene co-treated with fluoranthene] results in decreased expression of MYL12B mRNA (PMID 28329830)
- [1-methylanthracene co-treated with fluoranthene] results in decreased expression of NAPEPLD mRNA (PMID 28329830)
- [1-methylanthracene co-treated with fluoranthene] results in decreased expression of NARF mRNA (PMID 28329830)
- [1-methylanthracene co-treated with fluoranthene] results in decreased expression of NCS1 mRNA (PMID 28329830)
- [1-methylanthracene co-treated with fluoranthene] results in decreased expression of NDE1 mRNA (PMID 28329830)
- [1-methylanthracene co-treated with fluoranthene] results in increased expression of NDEL1 mRNA (PMID 28329830)
- [1-methylanthracene co-treated with fluoranthene] results in increased expression of NDRG1 mRNA (PMID 28329830)
- [1-methylanthracene co-treated with fluoranthene] results in increased expression of NEAT1 mRNA (PMID 28329830)
- [1-methylanthracene co-treated with fluoranthene] results in increased expression of NEDD4L mRNA (PMID 28329830)
- [1-methylanthracene co-treated with fluoranthene] results in increased expression of NEURL3 mRNA (PMID 28329830)
- [1-methylanthracene co-treated with fluoranthene] results in increased expression of NFE2L2 mRNA (PMID 28329830)
- [1-methylanthracene co-treated with fluoranthene] results in increased expression of NFIL3 mRNA (PMID 28329830)
- [1-methylanthracene co-treated with fluoranthene] results in increased expression of NFKB2 mRNA (PMID 28329830)
- [1-methylanthracene co-treated with fluoranthene] results in increased expression of NFKBIE mRNA (PMID 28329830)
- [1-methylanthracene co-treated with fluoranthene] results in increased expression of NFKBIZ mRNA (PMID 28329830)
- [1-methylanthracene co-treated with fluoranthene] results in increased expression of NHS mRNA (PMID 28329830)
- [1-methylanthracene co-treated with fluoranthene] results in decreased expression of NKAIN1 mRNA (PMID 28329830)
- [1-methylanthracene co-treated with fluoranthene] results in increased expression of NMD3 mRNA (PMID 28329830)
- [1-methylanthracene co-treated with fluoranthene] results in increased expression of NOL8 mRNA (PMID 28329830)
- [1-methylanthracene co-treated with fluoranthene] results in increased expression of NOP58 mRNA (PMID 28329830)
- [1-methylanthracene co-treated with fluoranthene] results in increased expression of NQO1 mRNA (PMID 28329830)
- SB 203580 inhibits the reaction [[1-methylanthracene co-treated with fluoranthene] results in increased expression of NQO1 mRNA] (PMID 28329830)
- [1-methylanthracene co-treated with fluoranthene] results in decreased expression of NQO2 mRNA (PMID 28329830)
- [1-methylanthracene co-treated with fluoranthene] results in increased expression of NR1D1 mRNA (PMID 28329830)
- [1-methylanthracene co-treated with fluoranthene] results in increased expression of NR1D2 mRNA (PMID 28329830)
- [1-methylanthracene co-treated with fluoranthene] results in increased expression of NR1H4 mRNA (PMID 28329830)
- [1-methylanthracene co-treated with fluoranthene] results in increased expression of NR3C1 mRNA (PMID 28329830)
- [1-methylanthracene co-treated with fluoranthene] results in increased expression of NR4A1 mRNA (PMID 28329830)
- SB 203580 inhibits the reaction [[1-methylanthracene co-treated with fluoranthene] results in increased expression of NR4A1 mRNA] (PMID 28329830)
- [1-methylanthracene co-treated with fluoranthene] results in increased expression of NR4A2 mRNA (PMID 28329830)
- [1-methylanthracene co-treated with fluoranthene] results in increased expression of NR4A3 mRNA (PMID 28329830)
- [1-methylanthracene co-treated with fluoranthene] results in increased expression of NRG1 mRNA (PMID 28329830)
- [1-methylanthracene co-treated with fluoranthene] results in decreased expression of NSDHL mRNA (PMID 28329830)
- [1-methylanthracene co-treated with fluoranthene] results in increased expression of NT5DC3 mRNA (PMID 28329830)
- [1-methylanthracene co-treated with fluoranthene] results in decreased expression of NUDT16L1 mRNA (PMID 28329830)
- [1-methylanthracene co-treated with fluoranthene] results in decreased expression of OAZ2 mRNA (PMID 28329830)
- [1-methylanthracene co-treated with fluoranthene] results in decreased expression of OGFRL1 mRNA (PMID 28329830)
- [1-methylanthracene co-treated with fluoranthene] results in increased expression of OLR1 mRNA (PMID 28329830)
- SB 203580 inhibits the reaction [[1-methylanthracene co-treated with fluoranthene] results in increased expression of OLR1 mRNA] (PMID 28329830)
- [1-methylanthracene co-treated with fluoranthene] results in decreased expression of OMA1 mRNA (PMID 28329830)
- [1-methylanthracene co-treated with fluoranthene] results in decreased expression of OR4X6 mRNA (PMID 28329830)
- [1-methylanthracene co-treated with fluoranthene] results in increased expression of OR51I2 mRNA (PMID 28329830)
- [1-methylanthracene co-treated with fluoranthene] results in decreased expression of ORMDL1 mRNA (PMID 28329830)
- [1-methylanthracene co-treated with fluoranthene] results in decreased expression of ORMDL2 mRNA (PMID 28329830)
- [1-methylanthracene co-treated with fluoranthene] results in increased expression of OSBPL2 mRNA (PMID 28329830)
- [1-methylanthracene co-treated with fluoranthene] results in increased expression of OSER1 mRNA (PMID 28329830)
- [1-methylanthracene co-treated with fluoranthene] results in increased expression of OSGIN1 mRNA (PMID 28329830)
- SB 203580 inhibits the reaction [[1-methylanthracene co-treated with fluoranthene] results in increased expression of OSGIN1 mRNA] (PMID 28329830)
- [1-methylanthracene co-treated with fluoranthene] results in increased expression of OSMR mRNA (PMID 28329830)
- [1-methylanthracene co-treated with fluoranthene] results in decreased expression of P4HA2 mRNA (PMID 28329830)
- [1-methylanthracene co-treated with fluoranthene] results in increased expression of PAQR3 mRNA (PMID 28329830)
- [1-methylanthracene co-treated with fluoranthene] results in decreased expression of PARS2 mRNA (PMID 28329830)
- [1-methylanthracene co-treated with fluoranthene] results in increased expression of PAWR mRNA (PMID 28329830)
- [1-methylanthracene co-treated with fluoranthene] results in decreased expression of PCBD2 mRNA (PMID 28329830)
- [1-methylanthracene co-treated with fluoranthene] results in decreased expression of PCDHB16 mRNA (PMID 28329830)
- [1-methylanthracene co-treated with fluoranthene] results in decreased expression of PDK1 mRNA (PMID 28329830)
- [1-methylanthracene co-treated with fluoranthene] results in increased expression of PER1 mRNA (PMID 28329830)
- [1-methylanthracene co-treated with fluoranthene] results in increased expression of PER2 mRNA (PMID 28329830)
- [1-methylanthracene co-treated with fluoranthene] results in decreased expression of PFKL mRNA (PMID 28329830)
- [1-methylanthracene co-treated with fluoranthene] results in decreased expression of PGAM1 mRNA (PMID 28329830)
- [1-methylanthracene co-treated with fluoranthene] results in decreased expression of PGM2 mRNA (PMID 28329830)
- [1-methylanthracene co-treated with fluoranthene] results in decreased expression of PGP mRNA (PMID 28329830)
- [1-methylanthracene co-treated with fluoranthene] results in increased expression of PHLDA1 mRNA (PMID 28329830)
- SB 203580 inhibits the reaction [[1-methylanthracene co-treated with fluoranthene] results in increased expression of PHLDA1 mRNA] (PMID 28329830)
- [1-methylanthracene co-treated with fluoranthene] results in increased expression of PI4K2B mRNA (PMID 28329830)
- [1-methylanthracene co-treated with fluoranthene] results in increased expression of PIM3 mRNA (PMID 28329830)
- [1-methylanthracene co-treated with fluoranthene] results in decreased expression of PIP4K2B mRNA (PMID 28329830)
- [1-methylanthracene co-treated with fluoranthene] results in increased expression of PITPNC1 mRNA (PMID 28329830)
- [1-methylanthracene co-treated with fluoranthene] results in increased expression of PLA2G4A mRNA (PMID 28329830)
- [1-methylanthracene co-treated with fluoranthene] results in increased phosphorylation of and results in increased activity of PLA2G4A protein (PMID 30690640)
- [1-methylanthracene co-treated with fluoranthene] results in increased expression of PLAUR mRNA (PMID 28329830)
- SB 203580 inhibits the reaction [[1-methylanthracene co-treated with fluoranthene] results in increased expression of PLAUR mRNA] (PMID 28329830)
- [1-methylanthracene co-treated with fluoranthene] results in increased expression of PLCD3 mRNA (PMID 28329830)
- [1-methylanthracene co-treated with fluoranthene] results in increased expression of PLCL2 mRNA (PMID 28329830)
- [1-methylanthracene co-treated with fluoranthene] results in decreased expression of PLEKHA2 mRNA (PMID 28329830)
- [1-methylanthracene co-treated with fluoranthene] results in increased expression of PLEKHF1 mRNA (PMID 28329830)
- [1-methylanthracene co-treated with fluoranthene] results in increased expression of PLK2 mRNA (PMID 28329830)
- [1-methylanthracene co-treated with fluoranthene] results in increased expression of PLK3 mRNA (PMID 28329830)
- [1-methylanthracene co-treated with fluoranthene] results in decreased expression of PML mRNA (PMID 28329830)
- [1-methylanthracene co-treated with fluoranthene] results in increased expression of PNRC2 mRNA (PMID 28329830)
- [1-methylanthracene co-treated with fluoranthene] results in decreased expression of POFUT4 mRNA (PMID 28329830)
- [1-methylanthracene co-treated with fluoranthene] results in decreased expression of POLR2D mRNA (PMID 28329830)
- [1-methylanthracene co-treated with fluoranthene] results in increased expression of POLR3D mRNA (PMID 28329830)
- [1-methylanthracene co-treated with fluoranthene] results in decreased expression of POLR3G mRNA (PMID 28329830)
- [1-methylanthracene co-treated with fluoranthene] results in decreased expression of POMGNT2 mRNA (PMID 28329830)
- [1-methylanthracene co-treated with fluoranthene] results in decreased expression of POMK mRNA (PMID 28329830)
- [1-methylanthracene co-treated with fluoranthene] results in increased expression of PPAN mRNA (PMID 28329830)
- [1-methylanthracene co-treated with fluoranthene] results in decreased expression of PPAP2A mRNA (PMID 28329830)
- [1-methylanthracene co-treated with fluoranthene] results in increased expression of PPARD mRNA (PMID 28329830)
- [1-methylanthracene co-treated with fluoranthene] results in increased expression of PPP1R15A mRNA (PMID 28329830)
- [1-methylanthracene co-treated with fluoranthene] results in decreased expression of PPP1R3B mRNA (PMID 28329830)
- [1-methylanthracene co-treated with fluoranthene] results in increased expression of PPRC1 mRNA (PMID 28329830)
- [1-methylanthracene co-treated with fluoranthene] results in decreased expression of PRELID1 mRNA (PMID 28329830)
- [1-methylanthracene co-treated with fluoranthene] results in decreased expression of PRELP mRNA (PMID 28329830)
- [1-methylanthracene co-treated with fluoranthene] results in decreased expression of PRKACA mRNA (PMID 28329830)
- [1-methylanthracene co-treated with fluoranthene] promotes the reaction [Benzo(a)pyrene results in increased expression of PTGS2 mRNA] (PMID 29170806)
- [1-methylanthracene co-treated with fluoranthene] results in increased expression of PTGS2 mRNA (PMID 28329830, 29170806)
- [1-methylanthracene co-treated with fluoranthene] results in increased expression of PTGS2 protein (PMID 30690640)
- SB 203580 inhibits the reaction [[1-methylanthracene co-treated with fluoranthene] results in increased expression of PTGS2 mRNA] (PMID 28329830)
- [1-methylanthracene co-treated with fluoranthene] results in increased expression of PTPN2 mRNA (PMID 28329830)
- [1-methylanthracene co-treated with fluoranthene] results in increased expression of PTPN22 mRNA (PMID 28329830)
- [1-methylanthracene co-treated with fluoranthene] results in increased expression of PTPRE mRNA (PMID 28329830)
- [1-methylanthracene co-treated with fluoranthene] results in increased expression of PTX3 mRNA (PMID 28329830)
- SB 203580 inhibits the reaction [[1-methylanthracene co-treated with fluoranthene] results in increased expression of PTX3 mRNA] (PMID 28329830)
- [1-methylanthracene co-treated with fluoranthene] results in increased expression of PVR mRNA (PMID 28329830)
- [1-methylanthracene co-treated with fluoranthene] results in increased expression of PXDC1 mRNA (PMID 28329830)
- [1-methylanthracene co-treated with fluoranthene] results in decreased expression of PXDN mRNA (PMID 28329830)
- [1-methylanthracene co-treated with fluoranthene] results in decreased expression of QPCTL mRNA (PMID 28329830)
- [1-methylanthracene co-treated with fluoranthene] results in increased expression of QTRT2 mRNA (PMID 28329830)
- [1-methylanthracene co-treated with fluoranthene] results in decreased expression of RAB1B mRNA (PMID 28329830)
- [1-methylanthracene co-treated with fluoranthene] results in increased expression of RAB20 mRNA (PMID 28329830)
- [1-methylanthracene co-treated with fluoranthene] results in decreased expression of RAB29 mRNA (PMID 28329830)
- [1-methylanthracene co-treated with fluoranthene] results in decreased expression of RAB3D mRNA (PMID 28329830)
- [1-methylanthracene co-treated with fluoranthene] results in increased expression of RABGGTB mRNA (PMID 28329830)
- [1-methylanthracene co-treated with fluoranthene] results in increased expression of RANBP9 mRNA (PMID 28329830)
- [1-methylanthracene co-treated with fluoranthene] results in increased expression of RAPGEF2 mRNA (PMID 28329830)
- [1-methylanthracene co-treated with fluoranthene] results in increased expression of RASGEF1B mRNA (PMID 28329830)
- [1-methylanthracene co-treated with fluoranthene] results in increased expression of RASSF1 mRNA (PMID 28329830)
- [1-methylanthracene co-treated with fluoranthene] results in decreased expression of RASSF3 mRNA (PMID 28329830)
- [1-methylanthracene co-treated with fluoranthene] results in increased expression of RASSF8 mRNA (PMID 28329830)
- [1-methylanthracene co-treated with fluoranthene] results in increased expression of RBM33 mRNA (PMID 28329830)
- [1-methylanthracene co-treated with fluoranthene] results in increased expression of RBPJ-PS3 mRNA (PMID 28329830)
- [1-methylanthracene co-treated with fluoranthene] results in decreased expression of RDH11 mRNA (PMID 28329830)
- [1-methylanthracene co-treated with fluoranthene] results in decreased expression of RECK mRNA (PMID 28329830)
- [1-methylanthracene co-treated with fluoranthene] results in decreased expression of REEP6 mRNA (PMID 28329830)
- [1-methylanthracene co-treated with fluoranthene] results in increased expression of RELB mRNA (PMID 28329830)
- [1-methylanthracene co-treated with fluoranthene] results in decreased expression of RFLNB mRNA (PMID 28329830)
- [1-methylanthracene co-treated with fluoranthene] results in decreased expression of RHBDD2 mRNA (PMID 28329830)
- [1-methylanthracene co-treated with fluoranthene] results in increased expression of RHBDF2 mRNA (PMID 28329830)
- [1-methylanthracene co-treated with fluoranthene] results in increased expression of RHPN2 mRNA (PMID 28329830)
- [1-methylanthracene co-treated with fluoranthene] results in increased expression of RIPK2 mRNA (PMID 28329830)
- [1-methylanthracene co-treated with fluoranthene] results in increased expression of RND1 mRNA (PMID 28329830)
- [1-methylanthracene co-treated with fluoranthene] results in increased expression of RND3 mRNA (PMID 28329830)
- SB 203580 inhibits the reaction [[1-methylanthracene co-treated with fluoranthene] results in increased expression of RND3 mRNA] (PMID 28329830)
- [1-methylanthracene co-treated with fluoranthene] results in increased expression of RNF125 mRNA (PMID 28329830)
- [1-methylanthracene co-treated with fluoranthene] results in increased expression of RNF19B mRNA (PMID 28329830)
- [1-methylanthracene co-treated with fluoranthene] results in increased expression of RNF217 mRNA (PMID 28329830)
- [1-methylanthracene co-treated with fluoranthene] results in increased expression of RNU11 mRNA (PMID 28329830)
- [1-methylanthracene co-treated with fluoranthene] results in increased expression of RORA mRNA (PMID 28329830)
- [1-methylanthracene co-treated with fluoranthene] results in increased expression of RPP38 mRNA (PMID 28329830)
- [1-methylanthracene co-treated with fluoranthene] results in increased expression of RUSC2 mRNA (PMID 28329830)
- [1-methylanthracene co-treated with fluoranthene] results in decreased expression of S100A16 mRNA (PMID 28329830)
- [1-methylanthracene co-treated with fluoranthene] results in decreased expression of S100A4 mRNA (PMID 28329830)
- [1-methylanthracene co-treated with fluoranthene] results in increased expression of SBNO2 mRNA (PMID 28329830)
- [1-methylanthracene co-treated with fluoranthene] results in decreased expression of SCAMP5 mRNA (PMID 28329830)
- [1-methylanthracene co-treated with fluoranthene] results in decreased expression of SCX mRNA (PMID 28329830)
- [1-methylanthracene co-treated with fluoranthene] results in increased expression of SDAD1 mRNA (PMID 28329830)
- [1-methylanthracene co-treated with fluoranthene] results in increased expression of SDE2 mRNA (PMID 28329830)
- [1-methylanthracene co-treated with fluoranthene] results in increased expression of SEC16A mRNA (PMID 28329830)
- [1-methylanthracene co-treated with fluoranthene] results in increased expression of SEC23A mRNA (PMID 28329830)
- [1-methylanthracene co-treated with fluoranthene] results in increased expression of SEC24A mRNA (PMID 28329830)
- [1-methylanthracene co-treated with fluoranthene] results in decreased expression of SENP8 mRNA (PMID 28329830)
- [1-methylanthracene co-treated with fluoranthene] results in decreased expression of SEPHS2 mRNA (PMID 28329830)
- [1-methylanthracene co-treated with fluoranthene] results in increased expression of SERPINB2 mRNA (PMID 28329830)
- SB 203580 inhibits the reaction [[1-methylanthracene co-treated with fluoranthene] results in increased expression of SERPINB2 mRNA] (PMID 28329830)
- [1-methylanthracene co-treated with fluoranthene] results in decreased expression of SESN1 mRNA (PMID 28329830)
- [1-methylanthracene co-treated with fluoranthene] results in increased expression of SESN2 mRNA (PMID 28329830)
- [1-methylanthracene co-treated with fluoranthene] results in increased expression of SGK1 mRNA (PMID 28329830)
- [1-methylanthracene co-treated with fluoranthene] results in decreased expression of SH3BGRL3 mRNA (PMID 28329830)
- [1-methylanthracene co-treated with fluoranthene] results in decreased expression of SIGMAR1 mRNA (PMID 28329830)
- [1-methylanthracene co-treated with fluoranthene] results in increased expression of SKIL mRNA (PMID 28329830)
- [1-methylanthracene co-treated with fluoranthene] results in increased expression of SLA mRNA (PMID 28329830)
- [1-methylanthracene co-treated with fluoranthene] results in increased expression of SLC12A2 mRNA (PMID 28329830)
- [1-methylanthracene co-treated with fluoranthene] results in decreased expression of SLC16A2 mRNA (PMID 28329830)
- [1-methylanthracene co-treated with fluoranthene] results in decreased expression of SLC18B1 mRNA (PMID 28329830)
- [1-methylanthracene co-treated with fluoranthene] results in increased expression of SLC1A4 mRNA (PMID 28329830)
- [1-methylanthracene co-treated with fluoranthene] results in increased expression of SLC20A1 mRNA (PMID 28329830)
- SB 203580 inhibits the reaction [[1-methylanthracene co-treated with fluoranthene] results in increased expression of SLC20A1 mRNA] (PMID 28329830)
